Organism: Photorhabdus luminescens subsp. laumondii TTO1
Source: RegPrecise 3
Regulator type: Transcription factor
Regulation mode: repressor
Size: 8 genes in 3 operons
Method: comparative genomics reconstruction; positions are relative to the first gene's start codon

Regulated operons:
Operon hmp
  Site: GTTGCATTTAAATTACATG at -64 (score 5.4)
  hmp (plu3292): Flavohemoprotein (Hemoglobin-like protein) (Flavohemoglobin) (Nitric oxide dioxygenase) (EC 1.14.12.17)
Operon tehB
  Site: GATGCATTTTAAATGTAAT at -39 (score 5.7)
  tehB (plu3742): Tellurite resistance protein TehB
Operon sufA-sufB-sufC-sufD-sufS-sufE
  Site: AATAAATTAAAGATATACC at -191 (score 3.9)
  sufA (plu2622): Iron binding protein SufA for iron-sulfur cluster assembly
  sufB (plu2621): Iron-sulfur cluster assembly protein SufB
  sufC (plu2620): Iron-sulfur cluster assembly ATPase protein SufC
  sufD (plu2619): Iron-sulfur cluster assembly protein SufD
  sufS (plu2618): Cysteine desulfurase (EC 2.8.1.7), SufS subfamily
  sufE (plu2617): Sulfur acceptor protein SufE for iron-sulfur cluster assembly

Regulon: NsrR regulon
Biological process: Nitrosative stress response
Effector: Nitric oxide
Regulator family: Rrf2
Regulator locus tag: plu4576
Regulog: NsrR - Enterobacteriales
